4-amino-4-deoxy-alpha-L-arabinose undecaprenyl phosphate biosynthesis in Aeromonas salmonicida (strain A449)

Class: Glycolipid biosynthesis

Sub-pathway: 4-amino-4-deoxy-alpha-L-arabinose undecaprenyl phosphate from UDP-4-deoxy-4-formamido-beta-L-arabinose and undecaprenyl phosphate
Step 1 of 2: Undecaprenyl-phosphate 4-deoxy-4-formamido-L-arabinose transferase, gene arnC (ASA_3308), UniProt A4SQW8, EC 2.4.2.53
  UDP-4-deoxy-4-formamido-beta-L-arabinose + di-trans,octa-cis-undecaprenyl phosphate = 4-deoxy-4-formamido-alpha-L-arabinopyranosyl di-trans,octa-cis-undecaprenyl phosphate + UDP [RHEA:27722]
  Location: Cell inner membrane; Multi-pass membrane protein
  Function: Catalyzes the transfer of 4-deoxy-4-formamido-L-arabinose from UDP to undecaprenyl phosphate. The modified arabinose is attached to lipid A and is required for resistance to polymyxin and cationic antimicrobial peptides.
  Evidence for the pathway: by sequence model
Step 2 of 2: Probable 4-deoxy-4-formamido-L-arabinose-phosphoundecaprenol deformylase ArnD, gene arnD (ASA_3310), UniProt A4SQX0, EC 3.5.1.n3
  4-deoxy-4-formamido-alpha-L-arabinopyranosyl di-trans,octa-cis-undecaprenyl phosphate + H2O = 4-amino-4-deoxy-alpha-L-arabinopyranosyl di-trans,octa-cis-undecaprenyl phosphate + formate [RHEA:27734]
  Evidence for the pathway: by sequence model
